Reaction: acetyl-CoA + kanamycin B = H(+) + N(6')-acetylkanamycin B + CoA
Mass and charge balanced.

The same reaction in each source database:
- KEGG: Acetyl-CoA + Kanamycin B <=> CoA + N6'-Acetylkanamycin-B
- MetaCyc: kanamycin B + acetyl-CoA => H+ + N6'-acetylkanamycin-B + coenzyme A
- Rhea: kanamycin B + acetyl-CoA = N(6')-acetylkanamycin B + CoA + H(+)
- SABIO-RK: Acetyl-CoA + Kanamycin B = Coenzyme A + N6'-Acetylkanamycin-B
- ModelSEED: Acetyl-CoA + Bekanamycin = CoA + H+ + N6'-Acetylkanamycin-B

Names: acetyl-CoA:kanamycin-B N6'-acetyltransferase; Acetyl-CoA:kanamycin-B N6'-acetyltransferase; R01889; aminoglycoside 6'-N-acetyltransferase; aminoglycoside N6'-acetyltransferase; aminoglycoside-6'-acetyltransferase; aminoglycoside-6-N-acetyltransferase; kanamycin acetyltransferase
EC numbers: 2.3.1; 2.3.1.82 (aminoglycoside 6'-N-acetyltransferase)
Source identifiers: KEGG R01889, MetaCyc AMINOGLYCOSIDE-N6-ACETYLTRANSFERASE-RXN, Rhea 16449, SABIO-RK 11224, ModelSEED rxn01379
MetaNetX MNXR107220
